Dilevalol hydrochloride (JAN/USAN)
KEGG drug D01906

## Properties
Formula: C19H24N2O3. HCl
Exact mass: 364.1554
Mol weight: 364.86

## Efficacy
Antihypertensive, beta-Adrenergic receptor antagonist

## Targets
ADRB

## Pathways of the targets
Neuroactive ligand-receptor interaction (hsa04080)
Adrenergic signaling in cardiomyocytes (hsa04261)

## Classification
Target-based classification of drugs > G Protein-coupled receptors > Rhodopsin family > Adrenaline > ADRB

## Cross-references
CAS: 75659-08-4
PubChem: 7848968
LigandBox: D01906
